Ortholog: toxin ParE2
KEGG ortholog K19093
Symbol: parE2

## Genes in model organisms
* Mycobacterium tuberculosis H37Rv: parE2
